ModelSEED model template for microbial. Each reaction is followed by the functional roles that bring it into a model.

NAD + 2 L-Ascorbate <=> NADH + 3 H+ + 2 Ascorbate radical (rxn00071; conditional)
O2 + 2 L-Ascorbate + 2 H+ <=> 2 H2O + 2 Dehydroascorbate (rxn00028; conditional)
  requires: L-ascorbate oxidase (EC 1.10.3.3)
2 GSH + Dehydroascorbate <=> L-Ascorbate + H+ + Oxidized glutathione (rxn00821; conditional)
  requires: glutathione dehydrogenase (ascorbate) (EC 1.8.5.1)
H2O2 + L-Ascorbate + H+ <=> 2 H2O + Dehydroascorbate (rxn00444; conditional)
  requires: L-ascorbate peroxidase (EC 1.11.1.11)
H2O + Dehydroascorbate <=> H+ + 2,3-Dioxo-L-gulonate (rxn03275; conditional)
GDP-mannose <=> GDP-L-galactose (rxn00643; conditional)
Phosphate + GDP-L-galactose <=> GDP + H+ + L-Galactose 1-phosphate (rxn07493; conditional)
H2O + L-Galactose 1-phosphate <=> Phosphate + L-Galactose (rxn07489; conditional)
NAD + L-Galactose <=> NADH + H+ + L-Galactono-1,4-lactone (rxn07490; conditional)
  requires: D-threo-aldose 1-dehydrogenase (EC 1.1.1.122)
2 Cytochrome c3+ + L-Galactono-1,4-lactone <=> L-Ascorbate + H+ + 2 Cytochrome c2+ (rxn00443; conditional)
H2O + O2 + L-Ascorbate <=> 2 H+ + Oxalate + Threonate (rxn00448; conditional)
  requires: ascorbate 2,3-dioxygenase (EC 1.13.11.13)
NAD + Threonate <=> NADH + H+ + 3-Dehydro-L-threonate (rxn02651; conditional)
  requires: L-threonate 3-dehydrogenase (EC 1.1.1.129)
O2 + L-Inositol => H2O + H+ + Glucuronate (rxn00880; conditional)
  requires: Inositol oxygenase (EC 1.13.99.1)
NAD + L-Arabinose <=> NADH + H+ + L-Arabinono-1,4-lactone (rxn01289; conditional)
  requires: L-arabinose 1-dehydrogenase (EC 1.1.1.46)
H2O + L-Arabinono-1,4-lactone => H+ + L-Arabinonate (rxn01830; conditional)
  requires: L-arabinolactonase (EC 3.1.1.15)
L-Arabinonate => H2O + 2-Dehydro-3-deoxy-D-pentonate (rxn01828; conditional)
  requires: L-arabonate dehydratase (EC 4.2.1.25) OR L-arabinonate dehydratase (EC 4.2.1.25)
2-dehydro-3-deoxy-L-arabinonate <=> Pyruvate + Glycolaldehyde (rxn01307; conditional)
Pyruvate + Tartronate semialdehyde <=> 2-Dehydro-3-deoxy-D-glucarate (rxn02346; conditional)
  requires: 2-dehydro-3-deoxyglucarate aldolase (EC 4.1.2.20)
2-dehydro-3-deoxy-L-arabinonate => H2O + 2,5-Dioxopentanoate (rxn01633; conditional)
  requires: L-2-keto-3-deoxyarabonate dehydratase (EC 4.2.1.43)
H2O + L-Gulonolactone <=> H+ + Gulonate (rxn02100; conditional)
NADP + L-Gulonolactone <=> NADPH + H+ + Glucurone (rxn02278; conditional)
  requires: glucuronolactone reductase (EC 1.1.1.20)
H2O + Glucurone <=> H+ + Glucuronate (rxn01081; conditional)
O2 + L-Gulonolactone => H2O2 + L-xylo-Hexulonolactone (rxn02279; conditional)
  requires: L-gulono-1,4-lactone oxidase (EC 1.1.3.8) OR L-gulonolactone oxidase (EC 1.1.3.8)
L-Ascorbate + H+ <=> L-xylo-Hexulonolactone (rxn00449; conditional)
  requires: L-gulono-1,4-lactone oxidase (EC 1.1.3.8) OR L-gulonolactone oxidase (EC 1.1.3.8)
3 H+ + 2 Ascorbate radical <=> L-Ascorbate + Dehydroascorbate (rxn02280; conditional)
  requires: L-ascorbate peroxidase (EC 1.11.1.11)
L-Ascorbate + Protein N-pros-phosphohistidine <=> Protein histidine + L-Ascorbate 6-phosphate (rxn07486; conditional)
H2O + L-Ascorbate 6-phosphate => 3-keto-L-gulonate-6-phosphate (rxn07492; conditional)
  requires: Probable L-ascorbate-6-phosphate lactonase UlaG (EC 3.1.1.-) (L-ascorbate utilization protein G)
D-Mucic acid => H2O + 5-Dehydro-4-deoxy-D-glucarate (rxn03887; conditional)
  requires: D-galactarate dehydratase (EC 4.2.1.42)
H+ + 5-Dehydro-4-deoxy-D-glucarate => H2O + CO2 + 2,5-Dioxopentanoate (rxn01634; conditional)
  requires: 5-dehydro-4-deoxyglucarate dehydratase (EC 4.2.1.41)
GDP-mannose <=> GDP-L-gulose (rxn07487; conditional)
GDP-L-gulose <=> GDP-L-galactose (rxn07488; conditional)
H2O + UDPglucuronate <=> UDP + H+ + Glucuronate (rxn14144; conditional)
O2 + L-Inositol => H2O + H+ + beta-D-Glucuronic acid (rxn15151; gapfilling)
NAD + beta-L-Arabinose <=> NADH + H+ + L-Arabinono-1,4-lactone (rxn15236; gapfilling)
NAD + alpha-L-Arabinose <=> NADH + H+ + L-Arabinono-1,4-lactone (rxn15237; gapfilling)
H2O + UDPglucuronate => UDP + H+ + beta-D-Glucuronic acid (rxn15770; gapfilling)
O2 + L-Galactono-1,4-lactone <=> H2O2 + L-Ascorbate + H+ (rxn00445; conditional)
L-Ascorbate + H+ + 2 Cytochrome c3+ <=> 2 Cytochrome c2+ + Dehydroascorbate (rxn07494; conditional)
D-Glucarate => H2O + 5-Dehydro-4-deoxy-D-glucarate (rxn01989; conditional)
  requires: Glucarate dehydratase (EC 4.2.1.40)
5-Dehydro-4-deoxy-D-glucarate <=> Pyruvate + Tartronate semialdehyde (rxn01990; conditional)
  requires: 2-dehydro-3-deoxyglucarate aldolase (EC 4.1.2.20)
2 H2O + NAD + Glucurone => NADH + 3 H+ + D-Glucarate (rxn02122; conditional)
  requires: D-Glucuronolactone:NAD+ oxidoreductase (EC 1.2.1.3)
D-Glucarate => H2O + 2-Dehydro-3-deoxy-D-glucarate (rxn07845; conditional)
  requires: Glucarate dehydratase (EC 4.2.1.40)
H2O + L-Galactono-1,4-lactone <=> H+ + L-Galactonate (rxn07495; gapfilling)
H2O + Glucurone => H+ + beta-D-Glucuronic acid (rxn15214; gapfilling)
2 H2O + NAD + Glucurone => NADH + 3 H+ + Glucarate (rxn32113; gapfilling)
Glucarate => H2O + 5-Dehydro-4-deoxy-D-glucarate (rxn32232; gapfilling)

These steps belong to the pathway Ascorbate and aldarate metabolism.